phenyltin
Homo sapiens, Comparative Toxicogenomics Database, MeSH C063613

Phenyltin results in increased secretion of protein:
- CGB3 (PMID 19497422)
